Reaction: Periplasmic lipopolysaccharide group O:3 10 with a short O antigen polysaccharide (MNXM1092121) [side 1] = Periplasmic lipopolysaccharide group O:3 10 with a short O antigen polysaccharide (MNXM1092121) [side 2]
Mass and charge balanced. Transport between compartments.
Compounds:
- Periplasmic lipopolysaccharide group O:3 10 with a short O antigen polysaccharide (MNXM1092121; biggM:LPS3_10_ST)

The same reaction in each source database:
- BiGG: Periplasmic lipopolysaccharide group O:3 10 with a short O antigen polysaccharide [model boundary] = Periplasmic lipopolysaccharide group O:3 10 with a short O antigen polysaccharide [extracellular]
- BiGG: Periplasmic lipopolysaccharide group O:3 10 with a short O antigen polysaccharide [extracellular] = Periplasmic lipopolysaccharide group O:3 10 with a short O antigen polysaccharide [periplasm]

Names: Lipopolysaccharide with a short O-antigenconsisting of 15 repeat unitsgroup O:3 10 export; Lipopolysaccharide with a short O-antigen consisting of 15 repeat units group O:3 10 lpt translocase via ATP binding cassette

Source identifiers: BiGG EX_LPS3_10_ST_e, BiGG LPS3_10TST
MetaNetX MNXR156507
